delta24-25-sitosterol (cpd24470) in ModelSEED biochemistry

formula C29H48O, charge 0, mass 412.0; SMILES CCC(CC[C@@H](C)[C@H]1CC[C@H]2[C@@H]3CC=C4C[C@@H](O)CC[C@]4(C)[C@H]3CC[C@]12C)=C(C)C; InChIKey YYLFLRIUDMIWTD-VEVYEIKRSA-N

MetaCyc CPD-4142

Formed in:
- delta5-Avenasterol <=> delta24-25-sitosterol (rxn23904)
Consumed in:
- NADPH + H+ + delta24-25-sitosterol => NADP + Sitosterol (rxn23908)
- 2 H+ + delta24-25-sitosterol <=> Sitosterol (rxn30822)